MNXR170740: reaction in the MetaNetX namespace

Reaction: N-(5Z,8Z,11Z,14Z-eicosatetraenoyl)-ethanolamine (MNXM737355) + phosphate (MNXM9) = N-(5Z,8Z,11Z,14Z-eicosatetraenoyl)-ethanolamine phosphate (MNXM75130) + H2O (WATER)
Mass and charge balanced.
Compounds:
- N-(5Z,8Z,11Z,14Z-eicosatetraenoyl)-ethanolamine (MNXM737355; chebi:2700), C22H37NO2, charge 0, SMILES CCCCC/C=C\C/C=C\C/C=C\C/C=C\CCCC(=O)NCCO
- phosphate (MNXM9; chebi:43474), HO4P, charge -2, SMILES [H]OP(=O)([O-])[O-]
- N-(5Z,8Z,11Z,14Z-eicosatetraenoyl)-ethanolamine phosphate (MNXM75130; chebi:131894), C22H36NO5P, charge -2, SMILES CCCCC/C=C\C/C=C\C/C=C\C/C=C\CCCC(=O)NCCOP(=O)([O-])[O-]
- H2O (WATER; mnx:WATER), H2O, charge 0, SMILES [H]O[H]

The same reaction in each source database:
- Rhea 56532: N-(5Z,8Z,11Z,14Z-eicosatetraenoyl)-ethanolamine phosphate + H2O = N-(5Z,8Z,11Z,14Z-eicosatetraenoyl)-ethanolamine + phosphate
